Organism: Saccharolobus islandicus (strain Y.N.15.51 / Yellowstone #2) (Sulfolobus islandicus)

Sub-pathway: (R)-mevalonate from acetyl-CoA
Step 2 of 3: Hydroxymethylglutaryl-CoA synthase, gene YN1551_1245, UniProt C3NGT0, EC 2.3.3.10
  acetoacetyl-CoA + acetyl-CoA + H2O => (3S)-3-hydroxy-3-methylglutaryl-CoA + CoA + H(+) [RHEA:10188]
  Function: Catalyzes the condensation of acetyl-CoA with acetoacetyl-CoA to form 3-hydroxy-3-methylglutaryl-CoA (HMG-CoA). Functions in the mevalonate (MVA) pathway leading to isopentenyl diphosphate (IPP), a key precursor for the biosynthesis of isoprenoid compounds that are building blocks of archaeal membrane lipids.
  Evidence for the pathway: by sequence model

Pathway: (R)-mevalonate biosynthesis (metabolic intermediate biosynthesis) in Saccharolobus islandicus (strain Y.N.15.51 / Yellowstone #2) (Sulfolobus islandicus).
